Data on one enzyme class from the literature (BRENDA) (part 5 of 10)
Reaction: 1-alkyl-sn-glycero-3-phosphoethanolamine + H2O = 1-alkyl-sn-glycerol 3-phosphate + ethanolamine

KM:
- affinity for lysophosphatidylcholine is significantly higher than for nucleotides; Homo sapiens [Yuelling 2008]
- capable of hydrolyzing sphingosylphosphorylcholine with a significantly higher km-value, also able to hydrolyze nucleotide triphosphates di-adenosine polyphosphates and artificial phosphodiester substrates such as p-nitrophenyl thymidine phosphate with Km-values close to 1 and optimal activity observed at alkaline pH; Mus musculus [Federico 2008]
- steady-state, single-turnover, and transient kinetics, kinetic analysis and modeling, using artificial fluorescent substrate FS-3, overview; Homo sapiens [Saunders 2011]
- suggestion that lysoPLD predominantly utilizes saturated forms of lysophosphatidylcholine; Rattus norvegicus [Sugimoto 2006]
- 0.0026 mM for FS-3 (wild type enzyme, in 50 mM Tris pH 7.4, 5 mM CaCl2, 1 mg/ml bovine serum albumin, at 37°C); Homo sapiens [Koh 2009]
- 0.0031 mM for FS-2; Homo sapiens [Ferguson 2006]
- 0.0037 mM for FS-3; Homo sapiens [Hoeglund 2010a]
- 0.004 mM for [5-[[(23S)-33-(4-[(E)-[4-(dimethylamino)phenyl]diazenyl]phenyl)-20,23-dihydroxy-20-oxido-15,26,33-trioxo-3,6,9,12,19,21,25-heptaoxa-16,32-diaza-20-phosphatritriacont-1-yl]carbamoyl]-2-(6-hydroxy-3-oxo-3H-xanthen-9-yl)phenyl]acetic acid ([5-[[(23S)-33-(4-[(E)-[4-(dimethylamino)phenyl]diazenyl]phenyl)-20,23-dihydroxy-20-oxido-15,26,33-trioxo-3,6,9,12,19,21,25-heptaoxa-16,32-diaza-20-phosphatritriacont-1-yl]carbamoyl]-2-(6-hydroxy-3-oxo-3H-xanthen-9-yl)phenyl]acetic acid can be used to detect autotaxin/lysoPLD activity in human and mouse blood); Mammalia [Morris 2007]
- 0.004 mM for coumarin-phosphate-fluorescein (coumarin-phosphate-fluorescein is a fluorescence resonance energy transfer (FRET)-based sensor of phosphodiesterase activity. Very useful substrate for enzymatic analysis of purified autotaxin/lysoPLD and can also be used to detect autotaxin/lysoPLD activity in serum-free conditioned culture medium isolated from cells expressing the enzyme); Mammalia [Morris 2007]
- 0.0063 mM for 5-[[(23R)-33-(4-[[4-(dimethylamino)phenyl]diazenyl]phenyl)-20,23-dihydroxy-20-oxido-15,33-dioxo-3,6,9,12,19,21,25-heptaoxa-16,32-diaza-20-phosphatritriacont-1-yl]carbamoyl]-2-(6-hydroxy-3-oxo-3H-xanthen-9-yl)benzoic acid; Homo sapiens [Ferguson 2006]
- 0.0063 mM for FS-3; Homo sapiens [Ferguson 2006]
- 0.0083 mM for 1-linoleoyl-2-lyso-glycerophoshorylcholine (Vmax is 0.019 micromol/min/mg); Rattus norvegicus [Sugimoto 2006]
- 0.019 mM for FS-3 (mutant enzyme H226Q, in 50 mM Tris pH 7.4, 5 mM CaCl2, 1 mg/ml bovine serum albumin, at 37°C); Homo sapiens [Koh 2009]
- 0.0207 mM for 1-palmitoyl-2-lyso-glycerophoshorylcholine (Vmax is 0.059 micromol/min/mg); Rattus norvegicus [Sugimoto 2006]
- 0.0267 mM for 1-O-hexadecyl-2-lyso-glycerophosphorylcholine (Vmax is 0.29 micromol/min/mg, lysoPLD activity is more than twice that observed with 1-palmitoyl-glycerophoshorylcholine); Rattus norvegicus [Sugimoto 2006]
- 0.066 mM for lysophosphatidylcholine 16:0 (wild type enzyme, in 50 mM Tris pH 7.4, 5 mM CaCl2, 1 mg/ml bovine serum albumin, at 37°C); Homo sapiens [Koh 2009]
- 0.069 mM for lysophosphatidylcholine 18:1 (mutant enzyme H420Q, in 50 mM Tris pH 7.4, 5 mM CaCl2, 1 mg/ml bovine serum albumin, at 37°C); Homo sapiens [Koh 2009]
- 0.073 mM for lysophosphatidylcholine 18:1 (wild type enzyme, in 50 mM Tris pH 7.4, 5 mM CaCl2, 1 mg/ml bovine serum albumin, at 37°C); Homo sapiens [Koh 2009]
- 0.089 mM for lysophosphatidylcholine 18:0 (wild type enzyme, in 50 mM Tris pH 7.4, 5 mM CaCl2, 1 mg/ml bovine serum albumin, at 37°C); Homo sapiens [Koh 2009]
- 0.094 mM for lysophosphatidylcholine; Mus musculus [Albers 2010]
- 0.094 mM for lysophosphatidylcholine 16:0 (mutant enzyme H420Q, in 50 mM Tris pH 7.4, 5 mM CaCl2, 1 mg/ml bovine serum albumin, at 37°C); Homo sapiens [Koh 2009]
- 0.097 mM for 1-alkyl-sn-glycero-3-phosphocholine (pH 7.4, 37°C); Hemiscorpius lepturus [Borchani 2013]
- 0.1 mM for 1-alkyl-sn-glycero-3-phosphoethanolamine (achieved under optimal assay conditions, almost same results in blood plasma); Mus musculus [Federico 2008]
- 0.1 mM for lysophosphatidylcholine (kinetic analysis of recombinant autotaxin/lysoPLD using [14C] lysophosphatidylcholine substrate); Homo sapiens [Morris 2007]
- 0.101 mM for 1-stearoyl-2-lyso-glycerophoshorylcholine (Vmax is 0.035 micromol/min/mg); Rattus norvegicus [Sugimoto 2006]
- 0.105 mM for lysophosphatidylcholine 18:1 (mutant enzyme H434Q, in 50 mM Tris pH 7.4, 5 mM CaCl2, 1 mg/ml bovine serum albumin, at 37°C); Homo sapiens [Koh 2009]
- 0.115 mM for lysophosphatidylcholine 18:0 (mutant enzyme H420Q, in 50 mM Tris pH 7.4, 5 mM CaCl2, 1 mg/ml bovine serum albumin, at 37°C); Homo sapiens [Koh 2009]
- 0.12 mM for lysophosphatidylcholine 16:0 (mutant enzyme H434Q, in 50 mM Tris pH 7.4, 5 mM CaCl2, 1 mg/ml bovine serum albumin, at 37°C); Homo sapiens [Koh 2009]
- 0.126 mM for lysophosphatidylcholine 16:0 (mutant enzyme H226Q, in 50 mM Tris pH 7.4, 5 mM CaCl2, 1 mg/ml bovine serum albumin, at 37°C); Homo sapiens [Koh 2009]
- 0.126 mM for lysophosphatidylcholine 18:1 (mutant enzyme H226Q, in 50 mM Tris pH 7.4, 5 mM CaCl2, 1 mg/ml bovine serum albumin, at 37°C); Homo sapiens [Koh 2009]
- 0.15 mM for lysophosphatidylcholine; Streptomyces chromofuscus [van Meeteren 2005]
- 0.176 mM for 1-palmitoyl-glycerophoshorylcholine (Vmax is 0.3 micromol/min/mg, best substrate); Rattus norvegicus [Sugimoto 2006]
- 0.27 mM for lysophosphatidylcholine 18:0 (mutant enzyme H226Q, in 50 mM Tris pH 7.4, 5 mM CaCl2, 1 mg/ml bovine serum albumin, at 37°C); Homo sapiens [Koh 2009]
- 0.32 mM for 1-O-alkyl-sn-glycero-3-phosphocholine (pH 7.4, temperature not specified in the publication); Mus musculus [Ohshima 2015]
- 0.47 mM for lysophosphatidylcholine (in presence of 0.25 mM Zn2+ plus 10 mM L-histidine); Homo sapiens [Clair 2005a, Clair 2005b]
- 0.49 mM for lysophosphatidylcholine; Homo sapiens [Clair 2005a, Clair 2005b]
- 0.55 mM for lysophosphatidylcholine (in presence of 0.25 mM Zn2+); Homo sapiens [Clair 2005a, Clair 2005b]
- 0.66 mM for lysophosphatidylcholine (in presence of 10 mM L-histidine); Homo sapiens [Clair 2005a, Clair 2005b]
- 0.7 mM for 4-nitrophenyl-TMP (wild type enzyme, in 50 mM Tris pH 7.4, 5 mM CaCl2, 1 mg/ml bovine serum albumin, at 37°C); Homo sapiens [Koh 2009]
- 1 mM for lysophosphatidylcholine (pH 7.4, temperature not specified in the publication); Mus musculus [Ohshima 2015]
- 4.8 mM for 4-nitrophenyl-TMP (mutant enzyme H226Q, in 50 mM Tris pH 7.4, 5 mM CaCl2, 1 mg/ml bovine serum albumin, at 37°C); Homo sapiens [Koh 2009]
- 5.6 mM for 4-nitrophenyl-TMP; Homo sapiens [Hoeglund 2010a]

kcat:
- 0.032 s-1 for lysophosphatidylcholine (pH 7.4, temperature not specified in the publication); Mus musculus [Ohshima 2015]
- 0.077 s-1 for 1-O-alkyl-sn-glycero-3-phosphocholine (pH 7.4, temperature not specified in the publication); Mus musculus [Ohshima 2015]

kcat/KM:
- 0.031 mM-1 s-1 for lysophosphatidylcholine (pH 7.4, temperature not specified in the publication); Mus musculus [Ohshima 2015]
- 0.24 mM-1 s-1 for 1-O-alkyl-sn-glycero-3-phosphocholine (pH 7.4, temperature not specified in the publication); Mus musculus [Ohshima 2015]

Specific activity:
- Spectrophotometric assay of LysoPLD activity. Determination of lysoPLD activity by measuring the amount of choline released from exogenously added LPC. Fluorometric assay for LysoPLD activity. Determination of LysoPLD activity using a fluorogenic substrate, [5-[[(23S)-33-(4-[(E)-[4-(dimethylamino)phenyl]diazenyl]phenyl)-20,23-dihydroxy-20-oxido-15,26,33-trioxo-3,6,9,12,19,21,25-heptaoxa-16,32-diaza-20-phosphatritriacont-1-yl]carbamoyl]-2-(6-hydroxy-3-oxo-3H-xanthen-9-yl)phenyl]acetic acid (FS-3); Bos taurus [Liu 2007]
- To deplete ATX from mouse serum, mouse serum is incubated with the 5E5-Sepharose 4B for 2 h at 4°C, and the resulting supernatant is used for measuring lysoPLD activity and lysophosphatidic acid production. Lysophospholipase D activity of plasma and amniotic fluids isolated from atx+/+ and atx+/-adult mice or atx+/+ and atx+/-embryos at different stages of development measured with immunohistochemistry. LysoPLD activity is determined by liberation of choline from lysophosphatidylcholine using myristyl-lysophosphatidylcholine as a substrate; Mus musculus [Tanaka 2006]
- approx. 0 mmol/ml/min, serum from a patient with preterm labor, detection of dilution dependency of choline-producing activity of sera, diluted 100fold (serum + saline), absence of exogenous 16:0-lysophosphatidylcholine, radiolabeled substrate, 37°C; Homo sapiens [Tokumura 2009]
- approx. 0 mmol/ml/min, serum from a patient with severe pre-eclampsia, detection of dilution dependency of choline-producing activity of sera, diluted 30fold (serum + saline), absence of exogenous 16:0-lysophosphatidylcholine, radiolabeled substrate , 37°C; Homo sapiens [Tokumura 2009]
- approx. 0 mmol/ml/min, serum from a woman with normal pregnancy, detection of dilution dependency of choline-producing activity of sera, diluted 1fold (serum + saline), absence of exogenous 16:0-lysophosphatidylcholine, radiolabeled substrate, 37°C; Homo sapiens [Tokumura 2009]
- approx. 10 mmol/ml/min, serum from a woman with normal pregnancy, detection of dilution dependency of choline-producing activity of sera, diluted 30fold (serum + saline), absence of exogenous 16:0-lysophosphatidylcholine, radiolabeled substrate, 37°C; Homo sapiens [Tokumura 2009]
- approx. 100 mmol/ml/min, serum from a patient with preterm labor, detection of dilution dependency of choline-producing activity of sera, diluted 1fold (serum + saline), presence of 0.15 mM exogenous 16:0-lysophosphatidylcholine, radiolabeled substrate , 37°C; Homo sapiens [Tokumura 2009]
- approx. 1000 mmol/ml/min, serum from a patient with preterm labor, detection of dilution dependency of choline-producing activity of sera, diluted 100fold (serum + saline), presence of 0.15 mM exogenous 16:0-lysophosphatidylcholine, radiolabeled substrate, 37°C; Homo sapiens [Tokumura 2009]
- approx. 104 micromol/ml/min, serum from a patient with severe pre-eclampsia, diluted 3.3fold (serum + saline), presence of 0.15 mM exogenous 16:0-lysophosphatidylcholine, radiolabeled substrate, 37°C; Homo sapiens [Tokumura 2009]
- approx. 1100 mmol/ml/min, serum from a patient with severe pre-eclampsia, detection of dilution dependency of choline-producing activity of sera, diluted 100fold (serum + saline), presence of 0.15 mM exogenous 16:0-lysophosphatidylcholine, radiolabeled substrate, 37°C; Homo sapiens [Tokumura 2009]
- approx. 118 micromol/ml/min, serum from a patient with preterm labor (30.1 +/- 0.8 gestational weeks; n is 21), diluted 3.3fold (serum + saline), presence of 0.15 mM exogenous 16:0-lysophosphatidylcholine, radiolabeled substrate, 37°C; Homo sapiens [Tokumura 2009]
- approx. 139 micromol/ml/min, serum from a patient with preterm labor (30.1 +/- 0.8 gestational weeks; n is 21), diluted 3.3fold (serum + saline), presence of 0.15 mM exogenous 18:2-lysophosphatidylcholine, radiolabeled substrate, 37°C; Homo sapiens [Tokumura 2009]
- approx. 146 micromol/ml/min, serum from a patient with severe pre-eclampsia, diluted 3.3fold (serum + saline), presence of 0.15 mM exogenous 18:2-lysophosphatidylcholine, radiolabeled substrate, 37°C; Homo sapiens [Tokumura 2009]
- approx. 15 mmol/ml/min, serum from a patient with severe pre-eclampsia, detection of dilution dependency of choline-producing activity of sera, diluted 100fold (serum + saline), absence of exogenous 16:0-lysophosphatidylcholine, radiolabeled substrate, 37°C; Homo sapiens [Tokumura 2009]
- approx. 15 mmol/ml/min, serum from a woman with normal pregnancy, detection of dilution dependency of choline-producing activity of sera, diluted 100fold (serum + saline), absence of exogenous 16:0-lysophosphatidylcholine, radiolabeled substrate , 37°C; Homo sapiens [Tokumura 2009]
- approx. 150 mmol/ml/min, serum from a woman with normal pregnancy, detection of dilution dependency of choline-producing activity of sera, diluted 1fold (serum + saline), presence of 0.15 mM exogenous 16:0-lysophosphatidylcholine, radiolabeled substrate , 37°C; Homo sapiens [Tokumura 2009]
- approx. 153 micromol/ml/min, serum from a woman with normal pregnancy (35.8 +/- 0.7 gestational weeks; n is 25), diluted 3.3fold (serum + saline), presence of 0.15 mM exogenous 18:2-lysophosphatidylcholine, radiolabeled substrate, 37°C; Homo sapiens [Tokumura 2009]
- approx. 180 mmol/ml/min, serum from a patient with severe pre-eclampsia, detection of dilution dependency of choline-producing activity of sera, diluted 1fold (serum + saline), presence of 0.15 mM exogenous 16:0-lysophosphatidylcholine, radiolabeled substrate, 37°C; Homo sapiens [Tokumura 2009]
- approx. 200 mmol/ml/min, serum from a woman with normal pregnancy, detection of dilution dependency of choline-producing activity of sera, diluted 3.3fold (serum + saline), presence of 0.15 mM exogenous 16:0-lysophosphatidylcholine, radiolabeled substrate , 37°C; Homo sapiens [Tokumura 2009]
- approx. 300 mmol/ml/min, serum from a patient with preterm labor, detection of dilution dependency of choline-producing activity of sera, diluted 3.3fold (serum + saline), presence of 0.15 mM exogenous 16:0-lysophosphatidylcholine, radiolabeled substrate, 37°C; Homo sapiens [Tokumura 2009]
- approx. 350 mmol/ml/min, serum from a patient with severe pre-eclampsia, detection of dilution dependency of choline-producing activity of sera, diluted 3.3fold (serum + saline), presence of 0.15 mM exogenous 16:0-lysophosphatidylcholine, radiolabeled substrate, 37°C; Homo sapiens [Tokumura 2009]
- approx. 400 micromol/min/ml, mice are treated with control rat IgG, plasma samples (10 microl) incubate with 4 mmol/l lysophosphatidylcholine, activity determined by enzymatic photometric method using choline oxidase at 560 nm, 37°C; Mus musculus [Nakasaki 2008]
- approx. 400 mmol/ml/min, serum from a woman with normal pregnancy, detection of dilution dependency of choline-producing activity of sera, diluted 10fold (serum + saline), presence of 0.15 mM exogenous 16:0-lysophosphatidylcholine, radiolabeled substrate , 37°C; Homo sapiens [Tokumura 2009]
- approx. 42 micromol/min/ml, mice are treated with anti-ATX mAb, plasma samples (10 microl) incubate with 4 mmol/l lysophosphatidylcholine, activity determined by enzymatic photometric method using choline oxidase at 560 nm, 37°C; Mus musculus [Nakasaki 2008]
- approx. 450 mmol/ml/min, serum from a patient with preterm labor, detection of dilution dependency of choline-producing activity of sera, diluted 10fold (serum + saline), presence of 0.15 mM exogenous 16:0-lysophosphatidylcholine, radiolabeled substrate, 37°C; Homo sapiens [Tokumura 2009]
- approx. 450 mmol/ml/min, serum from a patient with severe pre-eclampsia, detection of dilution dependency of choline-producing activity of sera, diluted 10fold (serum + saline), presence of 0.15 mM exogenous 16:0-lysophosphatidylcholine, radiolabeled substrate, 37°C; Homo sapiens [Tokumura 2009]
- approx. 450 mmol/ml/min, serum from a woman with normal pregnancy, detection of dilution dependency of choline-producing activity of sera, diluted 30fold (serum + saline), presence of 0.15 mM exogenous 16:0-lysophosphatidylcholine, radiolabeled substrate , 37°C; Homo sapiens [Tokumura 2009]
- approx. 49 micromol/ml/min, serum from a patient with moderate pre-eclampsia, diluted 3.3fold (serum + saline), presence of 0.15 mM exogenous 18:2-lysophosphatidylcholine, radiolabeled substrate, 37°C; Homo sapiens [Tokumura 2009]
- approx. 5 mmol/ml/min, serum from a woman with normal pregnancy, detection of dilution dependency of choline-producing activity of sera, diluted 10fold (serum + saline), absence of exogenous 16:0-lysophosphatidylcholine, radiolabeled substrate, 37°C; Homo sapiens [Tokumura 2009]
- approx. 500 mmol/ml/min, serum from a patient with preterm labor, detection of dilution dependency of choline-producing activity of sera, diluted 30fold (serum + saline), presence of 0.15 mM exogenous 16:0-lysophosphatidylcholine, radiolabeled substrate, 37°C; Homo sapiens [Tokumura 2009]
- approx. 500 mmol/ml/min, serum from a patient with severe pre-eclampsia, detection of dilution dependency of choline-producing activity of sera, diluted 30fold (serum + saline), presence of 0.15 mM exogenous 16:0-lysophosphatidylcholine, radiolabeled substrate, 37°C; Homo sapiens [Tokumura 2009]
- approx. 60 mmol/ml/min, serum from a patient with preterm labor, detection of dilution dependency of choline-producing activity of sera, diluted 1fold (serum + saline), absence of exogenous 16:0-lysophosphatidylcholine, radiolabeled substrate, 37°C; Homo sapiens [Tokumura 2009]
- approx. 65 mmol/ml/min, serum from a patient with preterm labor, detection of dilution dependency of choline-producing activity of sera, diluted 10fold (serum + saline), absence of exogenous 16:0-lysophosphatidylcholine, radiolabeled substrate , 37°C; Homo sapiens [Tokumura 2009]
- approx. 65 mmol/ml/min, serum from a patient with preterm labor, detection of dilution dependency of choline-producing activity of sera, diluted 3.3fold (serum + saline), absence of exogenous 16:0-lysophosphatidylcholine, radiolabeled substrate, 37°C; Homo sapiens [Tokumura 2009]
- approx. 65 mmol/ml/min, serum from a patient with severe pre-eclampsia, detection of dilution dependency of choline-producing activity of sera, diluted 1fold (serum + saline), absence of exogenous 16:0-lysophosphatidylcholine, radiolabeled substrate, 37°C; Homo sapiens [Tokumura 2009]
- approx. 700 mmol/ml/min, serum from a woman with normal pregnancy, detection of dilution dependency of choline-producing activity of sera, diluted 100fold (serum + saline), presence of 0.15 mM exogenous 16:0-lysophosphatidylcholine, radiolabeled substrate, 37°C; Homo sapiens [Tokumura 2009]
- approx. 8 mmol/ml/min, serum from a patient with preterm labor, detection of dilution dependency of choline-producing activity of sera, diluted 30fold (serum + saline), absence of exogenous 16:0-lysophosphatidylcholine, radiolabeled substrate , 37°C; Homo sapiens [Tokumura 2009]
- approx. 8 mmol/ml/min, serum from a woman with normal pregnancy, detection of dilution dependency of choline-producing activity of sera, diluted 3.3fold (serum + saline), absence of exogenous 16:0-lysophosphatidylcholine, radiolabeled substrate , 37°C; Homo sapiens [Tokumura 2009]
- approx. 80 mmol/ml/min, serum from a patient with severe pre-eclampsia, detection of dilution dependency of choline-producing activity of sera, diluted 3.3fold (serum + saline), absence of exogenous 16:0-lysophosphatidylcholine, radiolabeled substrate, 37°C; Homo sapiens [Tokumura 2009]
- approx. 90 micromol/ml/min, serum from a woman with normal pregnancy (35.8 +/- 0.7 gestational weeks; n is 25), diluted 3.3fold (serum + saline), presence of 0.15 mM exogenous 16:0-lysophosphatidylcholine, radiolabeled substrate, 37°C; Homo sapiens [Tokumura 2009]
- approx. 92 micromol/ml/min, serum from a patient with moderate pre-eclampsia, diluted 3.3fold (serum + saline), presence of 0.15 mM exogenous 16:0-lysophosphatidylcholine, radiolabeled substrate, 37°C; Homo sapiens [Tokumura 2009]
- approx.50 mmol/ml/min, serum from a patient with severe pre-eclampsia, detection of dilution dependency of choline-producing activity of sera, diluted 10fold (serum + saline), absence of exogenous 16:0-lysophosphatidylcholine, radiolabeled substrate , 37°C; Homo sapiens [Tokumura 2009]
- autotaxin/lysoPLD activity is determined at the indicated substrate concentrations using conditioned medium from V5-autotaxin expressing cells as the source of enzyme and radiolabeled lysophosphatidylcholine as substrate; Homo sapiens [Morris 2007]
- lysoPLD activity is assessed, based on the amount of choline released with lysophosphatidylcholine as the substrate, absorption spectrometry. Amounts of the substrate lysophosphatidylcholine and the product lysophosphatidic acid are also checked simultaneously. Changes in the lysoPLD activity and lysophosphatidylcholine and lysophosphatidic acid concentrations in incubated serum. Concentrations of lysophosphatidylcholine and lysophosphatidic acid increase upon incubation, the levels increase significantly as compared with those in the controls (no incubation) after 60-min incubations. Dramatic increase in the lysophosphatidic acid concentration is observed, and the lysophosphatidic acid level after 180-min incubation is about 15times higher than in the control; Homo sapiens [Nakamura 2007]
- lysoPLD activity of diluted or undiluted egg white measured based on enzyme-linked fluorometric measurement of choline produced together with lysophosphatidic acid from exogenous lysophosphatidylcholine. LysoPLD activity measured by determining lysophosphatidic acid and choline by MALDI-TOF-MS, mass spectrometric and enzyme-linked fluorometric analysis. Quantitative analysis of lysophosphatidic acid by MALDI-TOF-MS using a phosphate-capture molecule. Production of lysophosphatidic acid during incubation of hen egg white, changes in the levels of fatty acyl groups; Gallus gallus [Morishige 2007]
- lysophospholipase D activity is measured by conversion of radiolabeled lysophosphatidylcholine into radiolabeled lysophosphatidic acid; Mus musculus [Pradere 2007]
- nuclear fraction has relatively high levels of lysoPLD activity. Both lysoPLD activity and highest band density found in microsomal fraction; Rattus norvegicus [Sugimoto 2006]
- overview of methods for determination of autotaxin/lysoPLD activity. Using radiolabeled substrates and fluorogenic substrates for measuring autotaxin/lysoPLD activity; Mammalia [Morris 2007]
- phosphodiesterase activity of recombinant autotaxin is measured by using p-nitrophenyl phenylphosphonate substrate; Mus musculus, Homo sapiens [Giganti 2008]
- phosphodiesterase activity of recombinant autotaxin is measured by using p-nitrophenyl-phenylphosphonate substrate; Mus musculus [Giganti 2008]
- phosphodiesterase activity of recombinant autotaxin is measured by using para-nitrophenyl phenylphosphonate substrate; Mus musculus [Giganti 2008]
- 0.000005-0.000076 µmol/min/mg (depending on presence of divalent cations); Rattus norvegicus [Fernandez-Gallardo 1988]
- 0.00009 µmol/min/mg (lung); Rattus norvegicus [Wykle 1977]
- 0.0002 µmol/min/mg (testis); Rattus norvegicus [Wykle 1977]
- 0.00022 µmol/min/mg (liver); Rattus norvegicus [Wykle 1977]
- 0.00034 µmol/min/mg (kidney); Rattus norvegicus [Wykle 1977]
- 0.00037 µmol/min/mg (intestine); Rattus norvegicus [Wykle 1977]
- 0.0027 µmol/min/mg; Oryctolagus cuniculus [Kawasaki 1987]
- 0.0051 µmol/min/mg (Murine autotaxin gamma, p-nitrophenyl phenylphosphonate as a substrate, Vmax 1.8 nmol p-nitrophenyl/min); Mus musculus [Giganti 2008]
- 0.00847 µmol/min/mg (human autotaxin alpha, p-nitrophenyl phenylphosphonate as a substrate, Vmax 0.67 nmol p-nitrophenyl/min); Homo sapiens [Giganti 2008]
- 0.0163 µmol/min/mg (Murine autotaxin alpha, p-nitrophenyl phenylphosphonate as a substrate, Vmax 0.35 nanomol p-nitrophenyl/min); Mus musculus [Giganti 2008]
- 0.036 µmol/min/mg (using isotopic assay); Rattus norvegicus [Sugimoto 2006]
- 0.048 µmol/min/mg (colorimetric assay, 6 h incubation, 37°C); Rattus norvegicus [Sugimoto 2006]
- 0.0919 µmol/min/mg (Murine autotaxin beta, para-nitrophenyl phenylphosphonate as a substrate, Vmax 1.9 nmol para-nitrophenyl/min); Mus musculus [Giganti 2008]
- 0.0997 µmol/min/mg (Human autotaxin gamma, p-nitrophenyl phenylphosphonate as a substrate, Vmax 1.6 nmol p-nitrophenyl/min); Homo sapiens [Giganti 2008]
- 0.135 µmol/min/mg (Human autotaxin beta, p-nitrophenyl phenylphosphonate as a substrate, Vmax 1.9 nmol p-nitrophenyl/min); Homo sapiens [Giganti 2008]
- 0.14 µmol/min/mg (purified enzyme, HiTrap DEAE FF); Rattus norvegicus [Sugimoto 2006]

Function:
- ATX interacts with integrins, possible role for the solvent-exposed surface of the N-terminal tandem somatomedin B-like domains in binding to platelet integrin alphaIIbbeta3. The opposite face of the somatomedin B-like domain interacts with the catalytic phosphodiesterase domain to form a hydrophobic channel through which lysophospholipid substrates enter and leave the active site. Integrin binding therefore localizes ATX activity to the cell surface, providing a mechanism to generate LPA in the vicinity of its receptors; Homo sapiens [Fulkerson 2011]
- Heminecrolysin does not affect glycophorin A expression; Hemiscorpius lepturus [Borchani 2013]
- Thr210 coordinates one of the two catalytic zinc ions and hydrogen bonds with the phosphate or sulfate in the active site. Kinetics of ATX depend strongly on the substrate identity, suggesting that ATX could display different kinetic profiles for the various in vivo substrates; Homo sapiens [Saunders 2011]
- enzyme crystal structure analysis, phosphodiesterase domain and substrate binding pocket, overview, the enzyme structure is a tunnel that spans from the active site location to the opposite side of ATX. It is formed from the interaction between the SMB1 and the PDE domain. The tunnel may function as an lysophosphatidic acid binding site and, by inference, a product release site; Rattus norvegicus [Hausmann 2013]
- extracelluar ATX binds to the LPA receptor and integrin beta4 complex on A-549 cell surface; Homo sapiens [Zhao 2011]
- structural basis of substrate discrimination and integrin binding by autotaxin, ATX, that interacts with cell-surface integrins via its N-terminal somatomedin-B-like domains, using an atypical mechanism, overview; Rattus norvegicus [Hausmann 2011]
- the ability of ATX to drive cell migration is enhanced by the presence of the ATX substrate lysophosphocholine; Homo sapiens [Song 2010]
- the catalytic domain shows shallow groove and a deep hydrophobic pocket, and an open tunnel, which forms a sort of T-junction with the shallow groove, substrate binding structure, overview. The enzyme contains a SMB domain that mediates the binding to cell surface integrins; Mus musculus [Perrakis 2014]
- the predicted nucleotide phosphate and Mg2+ binding sites of the protein are important for lysoPLD enzymatic activity; Rattus norvegicus [Aoyama 2011]
- the tripartite catalytic domain shows shallow groove and a deep hydrophobic pocket, and an open tunnel, which forms a sort of T-junction with the shallow groove, substrate binding structure, overview. The enzyme contains a SMB domain that mediates the binding to cell surface integrins; Homo sapiens [Perrakis 2014]
- a loop region in the catalytic domain is a major determinant for the substrate specificity of the Enpp family enzymes, Asn230 is critical for the recognition of the common phosphate moieties, structure of the ATX active site in the free-form and with bound Zn2+, overview; Mus musculus [Nishimasu 2011]
- evolution (mouse and human enzymes show high structural homology); Mus musculus [Kawaguchi 2013]
- evolution (the enzyme belongs to the ENPP family, but ATX/ENPP2 is a unique lysoPLD with no functional redundancy within the ENPP family, overview. The enzyme and its ENPP family members can be divided into two main subgroups, namely ENPP1-3 and ENPP4-7. ATX/ENPP2 and its closest relatives, ENPP1 and ENPP3, have two N-terminal somatomedin B (SMB)-like domains, a central phosphodiesterase (PDE) domain and a C-terminal nuclease (NUC)-like domain. The second subgroup (ENPP4-7) has only the PDE domain in common. ATX/NPP2 is a secreted protein, while the other ENPPs are transmembrane proteins, either type-I (ENPP4-7) or type-II (ENPP1-3)); Rattus norvegicus [Hausmann 2013]
- malfunction (ATX SMB2 mutants with impaired binding to beta3 integrins display reduced LPA generating capacity. Mutation of a charged, surface-exposed residue at the N-terminus of the ATX SMB2 domain significantly reduces binding of ATX to platelet integrins. The effects of ATX on platelet and cell-associated LPA production, but not hydrolysis of small molecule or detergent-solubilized substrates, are attenuated by point mutations in the SMB2 that impair integrin binding); Homo sapiens [Fulkerson 2011]
- malfunction (ATX inhibitor bithionol remarkably decreases lymphocyte migration to the intestine and ameliorates both dextran sodium sulfate-induced colitis and CD4-induced ileocolitis, administration of bithionol or 1-bromo-3(s)-hydroxy-4-(palmitoyloxy) butylphosphonate significantly decreases transmigration of splenocytes through high-endothelial-like vessels induced by TNF-alpha); Mus musculus [Hozumi 2013]

Enzyme: EC 3.1.4.39: alkylglycerophosphoethanolamine phosphodiesterase.

References:
[Fernandez-Gallardo 1988] Fernandez-Gallardo, S.; Gijon, M.A.; Gracia, M.D.C.; Cano, E.; Sanchez Crespo, M. Biosynthesis of platelet-activating factor in glandular gastric mucosa. Evidence for the involvement of the de novo pathway and modulation by fatty acids (1988), Biochem. J., 254, 707-714.
[Kawasaki 1987] Kawasaki, T.; Snyder, F. The metabolism of lyso-platelet-activating factor (1-O-alkyl-2-lyso-sn-glycero-3-phosphocholine) by a calcium-dependent lysophospholipase D in rabbit kidney medulla (1987), Biochim. Biophys. Acta, 920, 85-93.
[Wykle 1977] Wykle, R.L.; Kraemer, W.F.; Schremmer, J.M. Studies of lysophospholipase D of rat liver and other tissues (1977), Arch. Biochem. Biophys., 184, 149-155.
[van Meeteren 2005] van Meeteren, L.A.; Ruurs, P.; Christodoulou, E.; Goding, J.W.; Takakusa, H.; Kikuchi, K.; Perrakis, A.; Nagano, T.; Moolenaar, W.H. Inhibition of autotaxin by lysophosphatidic acid and sphingosine 1-phosphate (2005), J. Biol. Chem., 280, 21155-21161.
[Clair 2005a] Clair, T.; Koh, E.; Ptaszynska, M.; Bandle, R.W.; Liotta, L.A.; Schiffmann, E.; Stracke, M.L. L-histidine inhibits production of lysophosphatidic acid by the tumor-associated cytokine, autotaxin (2005), Lipids Health Dis., 4, DOI:10.1186/1476-511X-4-5.
[Ferguson 2006] Ferguson, C.G.; Bigman, C.S.; Richardson, R.D.; van Meeteren, L.A.; Moolenaar, W.H.; Prestwich, G.D. Fluorogenic phospholipid substrate to detect lysophospholipase D/autotaxin activity (2006), Org. Lett., 8, 2023-2026.
[Clair 2005b] Clair, T.; Koh, E.; Ptaszynska, M.; Bandle, R.W.; Liotta, L.A.; Schiffmann, E.; Stracke, M.L. L-histidine inhibits production of lysophosphatidic acid by the tumor-associated cytokine, autotaxin (2005), Lipids Health Dis., 4, 5-5.
[Sugimoto 2006] Sugimoto, S.; Sugimoto, H.; Aoyama, C.; Aso, C.; Mori, M.; Izumi, T. Purification and characterization of lysophospholipase D from rat brain (2006), Biochim. Biophys. Acta, 1761, 1410-1418.
[Morishige 2007] Morishige, J.; Touchika, K.; Tanaka, T.; Satouchi, K.; Fukuzawa, K.; Tokumura, A. Production of bioactive lysophosphatidic acid by lysophospholipase D in hen egg white (2007), Biochim. Biophys. Acta, 1771, 491-499.
[Pradere 2007] Pradere, J.P.; Tarnus, E.; Gres, S.; Valet, P.; Saulnier-Blache, J.S. Secretion and lysophospholipase D activity of autotaxin by adipocytes are controlled by N-glycosylation and signal peptidase (2007), Biochim. Biophys. Acta, 1771, 93-102.
[Nakamura 2007] Nakamura, K.; Ohkawa, R.; Okubo, S.; Tozuka, M.; Okada, M.; Aoki, S.; Aoki, J.; Arai, H.; Ikeda, H.; Yatomi, Y. Measurement of lysophospholipase D/autotaxin activity in human serum samples (2007), Clin. Biochem., 40, 274-277.
[Liu 2007] Liu, X.W.; Sok, D.E.; Yook, H.S.; Sohn, C.B.; Chung, Y.J.; Kim, M.R. Inhibition of lysophospholipase D activity by unsaturated lysophosphatidic acids or seed extracts containing 1-linoleoyl and 1-oleoyl lysophosphatidic acid (2007), J. Agric. Food Chem., 55, 8717-8722.
[Tanaka 2006] Tanaka, M.; Okudaira, S.; Kishi, Y.; Ohkawa, R.; Iseki, S.; Ota, M.; Noji, S.; Yatomi, Y.; Aoki, J.; Arai, H. Autotaxin stabilizes blood vessels and is required for embryonic vasculature by producing lysophosphatidic acid (2006), J. Biol. Chem., 281, 25822-25830.
[Giganti 2008] Giganti, A.; Rodriguez, M.; Fould, B.; Moulharat, N.; Coge, F.; Chomarat, P.; Galizzi, J.P.; Valet, P.; Saulnier-Blache, J.S.; Boutin, J.A.; Ferry, G. Murine and human autotaxin alpha, beta, gamma isoforms: Gene organization, tissue distribution and biochemical characterization (2008), J. Biol. Chem., 283, 7776-7789.
[Morris 2007] Morris, A.J.; Smyth, S.S. Measurement of autotaxin/lysophospholipase D activity (2007), Methods Enzymol., 434, 89-104.
[Nakasaki 2008] Nakasaki, T.; Tanaka, T.; Okudaira, S.; Hirosawa, M.; Umemoto, E.; Otani, K.; Jin, S.; Bai, Z.; Hayasaka, H.; Fukui, Y.; Aozasa, K.; Fujita, N.; Tsuruo, T.; Ozono, K.; Aoki, J.; Miyasaka, M. Involvement of the lysophosphatidic acid-generating enzyme autotaxin in lymphocyte-endothelial cell interactions (2008), Am. J. Pathol., 173, 1566-1576.
[Yuelling 2008] Yuelling, L.M.; Fuss, B. Autotaxin (ATX): a multi-functional and multi-modular protein possessing enzymatic lysoPLD activity and matricellular properties (2008), Biochim. Biophys. Acta, 1781, 525-530.
[Federico 2008] Federico, L.; Pamuklar, Z.; Smyth, S.S.; Morris, A.J. Therapeutic potential of autotaxin/lysophospholipase d inhibitors (2008), Curr. Drug Targets, 9, 698-708.
[Tokumura 2009] Tokumura, A.; Kume, T.; Taira, S.; Yasuda, K.; Kanzaki, H. Altered activity of lysophospholipase D, which produces bioactive lysophosphatidic acid and choline, in serum from women with pathological pregnancy (2009), Mol. Hum. Reprod., 15, 301-310.
[Hoeglund 2010a] Hoeglund, A.B.; Howard, A.L.; Wanjala, I.W.; Pham, T.C.; Parrill, A.L.; Baker, D.L. Characterization of non-lipid autotaxin inhibitors (2010), Bioorg. Med. Chem., 18, 769-776.
[Koh 2009] Koh, E.; Bandle, R.W.; Roberts, D.D.; Stracke, M.L.; Clair, T. Novel point mutations attenuate autotaxin activity (2009), Lipids Health Dis., 8, 4-4.
[Albers 2010] Albers, H.M.; Dong, A.; van Meeteren, L.A.; Egan, D.A.; Sunkara, M.; van Tilburg, E.W.; Schuurman, K.; van Tellingen, O.; Morris, A.J.; Smyth, S.S.; Moolenaar, W.H.; Ovaa, H. Boronic acid-based inhibitor of autotaxin reveals rapid turnover of LPA in the circulation (2010), Proc. Natl. Acad. Sci. USA, 107, 7257-7262.
[Zhao 2011] Zhao, J.; He, D.; Berdyshev, E.; Zhong, M.; Salgia, R.; Morris, A.J.; Smyth, S.S.; Natarajan, V.; Zhao, Y. Autotaxin induces lung epithelial cell migration through lysoPLD activity-dependent and -independent pathways (2011), Biochem. J., 439, 45-55.
[Aoyama 2011] Aoyama, C.; Sugimoto, H.; Ando, H.; Yamashita, S.; Horibata, Y.; Sugimoto, S.; Satou, M. The heterotrimeric G protein subunits Galphaq and Gbeta1 have lysophospholipase D activity (2011), Biochem. J., 440, 241-250.
[Song 2010] Song, Y.; Dilger, E.; Bell, J.; Barton, W.A.; Fang, X. Large scale purification and characterization of recombinant human autotaxin/lysophospholipase D from mammalian cells (2010), BMB Rep., 43, 541-546.
[Saunders 2011] Saunders, L.P.; Cao, W.; Chang, W.C.; Albright, R.A.; Braddock, D.T.; De La Cruz, E.M. Kinetic analysis of autotaxin reveals substrate-specific catalytic pathways and a mechanism for lysophosphatidic acid distribution (2011), J. Biol. Chem., 286, 30130-30141.
[Fulkerson 2011] Fulkerson, Z.; Wu, T.; Sunkara, M.; Kooi, C.V.; Morris, A.J.; Smyth, S.S. Binding of autotaxin to integrins localizes lysophosphatidic acid production to platelets and mammalian cells (2011), J. Biol. Chem., 286, 34654-34663.
[Hausmann 2011] Hausmann, J.; Kamtekar, S.; Christodoulou, E.; Day, J.E.; Wu, T.; Fulkerson, Z.; Albers, H.M.; van Meeteren, L.A.; Houben, A.J.; van Zeijl, L.; Jansen, S.; Andries, M.; Hall, T.; Pegg, L.E.; Benson, T.E.; Kasiem, M.; Harlos, K.; Kooi, C.W.; Smyth, S.S.; Ovaa, H.; Bollen, M.; Morris, A.J.; Moolenaar, W.H.; Perrakis, A. Structural basis of substrate discrimination and integrin binding by autotaxin (2011), Nat. Struct. Mol. Biol., 18, 198-204.
[Nishimasu 2011] Nishimasu, H.; Okudaira, S.; Hama, K.; Mihara, E.; Dohmae, N.; Inoue, A.; Ishitani, R.; Takagi, J.; Aoki, J.; Nureki, O. Crystal structure of autotaxin and insight into GPCR activation by lipid mediators (2011), Nat. Struct. Mol. Biol., 18, 205-212.
[Kawaguchi 2013] Kawaguchi, M.; Okabe, T.; Okudaira, S.; Nishimasu, H.; Ishitani, R.; Kojima, H.; Nureki, O.; Aoki, J.; Nagano, T. Screening and X-ray crystal structure-based optimization of autotaxin (ENPP2) inhibitors, using a newly developed fluorescence probe (2013), ACS Chem. Biol., 8, 1713-1721.
[Hausmann 2013] Hausmann, J.; Perrakis, A.; Moolenaar, W.H. Structure-function relationships of autotaxin, a secreted lysophospholipase D (2013), Adv. Biol. Regul., 53, 112-117.
[Perrakis 2014] Perrakis, A.; Moolenaar, W.H. Autotaxin: structure-function and signaling (2014), J. Lipid Res., 55, 1010-1018.
[Hozumi 2013] Hozumi, H.; Hokari, R.; Kurihara, C.; Narimatsu, K.; Sato, H.; Sato, S.; Ueda, T.; Higashiyama, M.; Okada, Y.; Watanabe, C.; Komoto, S.; Tomita, K.; Kawaguchi, A.; Nagao, S.; Miura, S. Involvement of autotaxin/lysophospholipase D expression in intestinal vessels in aggravation of intestinal damage through lymphocyte migration (2013), Lab. Invest., 93, 508-519.
[Borchani 2013] Borchani, L.; Sassi, A.; Ben Gharsa, H.; Safra, I.; Shahbazzadeh, D.; Ben Lasfar, Z.; El Ayeb, M. The pathological effects of heminecrolysin, a dermonecrotic toxin from Hemiscorpius lepturus scorpion venom are mediated through its lysophospholipase D activity (2013), Toxicon, 68, 30-39.
[Ohshima 2015] Ohshima, N.; Kudo, T.; Yamashita, Y.; Mariggio, S.; Araki, M.; Honda, A.; Nagano, T.; Isaji, C.; Kato, N.; Corda, D.; Izumi, T.; Yanaka, N. New members of the mammalian glycerophosphodiester phosphodiesterase family GDE4 and GDE7 produce lysophosphatidic acid by lysophospholipase D activity (2015), J. Biol. Chem., 290, 4260-4271 .